FAM103A1: innate immunity interactions
Curated in InnateDB. Organism: Homo sapiens.

- TRIM23 interacts with FAM103A1 (physical association). two hybrid, PMID 25416956